Organism: Homo sapiens
General function: Involved in acetyltransferase activity
Domains: Acetyltransf_2 (PF00797)

Associated metabolites:
3-Aminosalicylic acid

Gene Ontology:
Function: catalytic activity; transferase activity; transferase activity, transferring acyl groups; transferase activity, transferring acyl groups other than amino-acyl groups; acyltransferase activity; acetyltransferase activity
Process: metabolic process

Protein: NAT2 (UniProt Q1HRY6, HMDBP11521)